Target: ZNF286A
Organism: Homo sapiens
Identifier: Q9HBT8
Protein name: Zinc finger protein 286A

Regulation collected from pathway and interaction resources:
- STAT6 (Signal transducer and activator of transcription 6) regulates transcription of ZNF286A [PAZAR; PMID 21828071]

Intercellular roles and location: intracellular